Organism: Homo sapiens
Type: enzyme
EC: 2.7.11.26, 2.7.11.1
General function: Involved in protein kinase activity
Specific function: Implicated in the hormonal control of several regulatory proteins including glycogen synthase, MYB and the transcription factor JUN
Domains: Pkinase (PF00069)

Associated metabolites
Adenosine triphosphate; ADP

Gene Ontology
Function: protein serine/threonine kinase activity; protein kinase activity; purine nucleoside binding; binding; catalytic activity; transferase activity; transferase activity, transferring phosphorus-containing groups; kinase activity; nucleoside binding; adenyl nucleotide binding; adenyl ribonucleotide binding; atp binding
Process: metabolic process; phosphorylation; phosphate metabolic process; phosphorus metabolic process; cellular metabolic process; protein amino acid phosphorylation

References
PMID 15489334, PMID 15592455, PMID 18691976, PMID 19369195, PMID 18088087, PMID 19413330, PMID 18083107, PMID 15057824, PMID 17389395, PMID 17344846, PMID 17192257

Protein: Glycogen synthase kinase-3 alpha (gene GSK3A, UniProt P49840, HMDBP01384, locus 19q13.2); also called GSK-3 alpha